Reaction: UDP (MNXM1102128) + 1-(beta-D-Galactosyl)-2-(2-hydroxyacyl)sphingosine (MNXM730723) = UDP-alpha-D-galactose (MNXM1104754) + a 2-(2-hydroxyacyl)sphingosine (MNXM729917)
Not balanced or not checked.

The same reaction in each source database:
- MetaCyc: UDP-alpha-D-galactose + a 2-(2-hydroxyacyl)sphingosine => a 1-(beta-D-galactosyl)-2-(2-hydroxyacyl)sphingosine + H+ + UDP

Names: N-acylsphingosine galactosyltransferase
EC numbers: 2.4.1.47 (N-acylsphingosine galactosyltransferase)
Source identifiers: MetaCyc 2.4.1.45-RXN
MetaNetX MNXR148661
